# dGTP:uridine 5'-phosphotransferase
KEGG reaction R01880

[Equation]
dGTP + Uridine <=> dGDP + UMP

[Substrate-product pairs]
dGTP / dGDP (RC00002)
UMP / Uridine (RC00017)

[Pathways]
Pyrimidine metabolism (map00240)
Metabolic pathways (map01100)

[Orthologs]
uridine kinase (udk, UCK, K00876): human UCKL1, UCK2, UCK1; budding yeast DAS2, URK1; Arabidopsis AT1G26190, UKL3, AT1G73980, UKL2, UKL5, UKL4, UK/UPRT1; E. coli udk
